Relations of Homo sapiens METTL2A in Comparative Toxicogenomics Database, through Pathway Commons
Pathway Commons computed the links between genes from records about chemicals. Many just mean that two genes share a chemical or a treatment in the cited papers.

METTL2A is affected by CGP 52608 [PMID 28238834]; Lactic Acid [PMID 30851411]; N(alpha)-methyl-L-tryptophan [PMID 31054353]; all-trans-retinoic acid [PMID 33167477]; aristolochic acid A [PMID 33212167]; atrazine [PMID 22378314]; cylindrospermopsin [PMID 24921660].
METTL2A is in a complex with RORA.